rabggtb, Rab geranylgeranyltransferase, beta subunit (Danio rerio)
============================================================

Lipid-related gene in the LIPID MAPS Proteome Database (LMP011753). Gene ID 406386. UniProt Q4V946.

Synonyms: zgc:56443; wu:fj12b07
GO function: Rab geranylgeranyltransferase activity (IEA)
GO process: protein geranylgeranylation (IEA)
Domains: Geranylgeranyl transferase type-2 subunit beta; Prenyltransferase/squalene oxidase; Terpenoid cyclases/protein prenyltransferase alpha-alpha toroid